Reactions and enzymes of one metabolic pathway
1. (S)-malate + NAD+ = oxaloacetate + NADH + H+
   enzyme: L-lactate dehydrogenase (EC 1.1.1.27) [Homo sapiens LDHAL6A, LDHAL6B, LDHA, LDHB, LDHC; Mus musculus Ldha, Ldhb, Ldhc; Bacillus subtilis subsp. subtilis str. 168 ldh]; D-lactate dehydrogenase (EC 1.1.1.28) [Escherichia coli K-12 ldhA]; malate dehydrogenase [NAD(P)+] (EC 1.1.1.299); L-2-hydroxycarboxylate dehydrogenase (NAD+) (EC 1.1.1.337); malate dehydrogenase (EC 1.1.1.37) [Homo sapiens MDH1, MDH2, PHGDH; Mus musculus Mdh1, Mdh2; Saccharomyces cerevisiae S288C MDH2, MDH1, MDH3; Escherichia coli K-12 mdh; Arabidopsis thaliana MDH1, MDH2, MDH3, At1g53240, At3g15020, At3g47520, PMDH1, PMDH2; Bacillus subtilis subsp. subtilis str. 168 mdh]; L-2-hydroxycarboxylate dehydrogenase [NAD(P)+] (EC 1.1.1.375); malate dehydrogenase (oxaloacetate-decarboxylating) (EC 1.1.1.38) [Homo sapiens ME2; Mus musculus Me2; Saccharomyces cerevisiae S288C MAE1; Escherichia coli K-12 maeA; Bacillus subtilis subsp. subtilis str. 168 mleA, maeA, malS]; hydroxypyruvate reductase (EC 1.1.1.81) [Homo sapiens GRHPR; Mus musculus Grhpr; Saccharomyces cerevisiae S288C GOR1; Escherichia coli K-12 ghrA, ghrB; Arabidopsis thaliana HPR2, HPR3]; malate dehydrogenase (NADP+) (EC 1.1.1.82) [Arabidopsis thaliana At5g58330]; 3-isopropylmalate dehydrogenase (EC 1.1.1.85) [Saccharomyces cerevisiae S288C LEU2; Escherichia coli K-12 leuB; Arabidopsis thaliana IMDH1, IMDH2, IMDH3; Bacillus subtilis subsp. subtilis str. 168 leuB]; phosphoglycerate dehydrogenase (EC 1.1.1.95) [Homo sapiens PHGDH; Mus musculus Phgdh; Saccharomyces cerevisiae S288C SER33, SER3; Escherichia coli K-12 serA; Arabidopsis thaliana PGDH1, PGDH2, PGDH3; Bacillus subtilis subsp. subtilis str. 168 serA]; diiodophenylpyruvate reductase (EC 1.1.1.96)
   note: natural substrates
   ids: KEGG R00342; MetaCyc MALATE-DEH-RXN,RXN-10813_WOP; SABIO-RK 113; BRENDA BR29300,BS188027
2. (S)-malate = fumarate + H2O
   enzyme: fumarate hydratase (EC 4.2.1.2) [Homo sapiens FH; Mus musculus Fh; Saccharomyces cerevisiae S288C FUM1; Escherichia coli K-12 fumA, fumB, fumC, fumD, fumE; Arabidopsis thaliana FUM1, FUM2; Bacillus subtilis subsp. subtilis str. 168 fumC]; (S)-2-methylmalate dehydratase (EC 4.2.1.34)
   note: natural substrates
   ids: KEGG R01082; MetaCyc FUMHYDR-RXN; SABIO-RK 256; BRENDA BR3389
3. electron-transfer quinone + (S)-malate = electron-transfer quinol + oxaloacetate
   enzyme: malate dehydrogenase (quinone) (EC 1.1.5.4) [Escherichia coli K-12 mqo]
   note: natural substrates
   ids: MetaCyc MALATE-DEHYDROGENASE-ACCEPTOR-RXN
4. acetyl-CoA + H2O + oxaloacetate = citrate + CoA
   enzyme: citrate (Si)-synthase (EC 2.3.3.1) [Homo sapiens CS; Mus musculus Cs; Saccharomyces cerevisiae S288C CIT1, CIT3]; homocitrate synthase (EC 2.3.3.14) [Saccharomyces cerevisiae S288C LYS20, LYS21]; citrate synthase (unknown stereospecificity) (EC 2.3.3.16) [Saccharomyces cerevisiae S288C CIT2; Escherichia coli K-12 gltA, prpC; Arabidopsis thaliana CSY1, CSY2, CSY3, CSY4, CSY5; Bacillus subtilis subsp. subtilis str. 168 citZ, citA, mmgD]; citrate (Re)-synthase (EC 2.3.3.3)
   note: (pro-S)-carboxymethyl-forming (ec 2.3.3.1)   (pro-R)-carboxymethyl-forming (ec 2.3.3.3)   unknown stereospecificity (ec 2.3.3.16); The mammalian citrate synthase is located solely in the mitochondrial matrix. Citrate enters the mitochondrial matrix to react with the enzyme. Experiments done in rat liver indicate that this reaction is physiologically irreversible |CITS: [7060582]|. The reaction occurs in peroxisome in fungi |CITS: [1897942]| and plants |CITS: [15923350]| and in bacterial cytosol |CITS: [4211224]|.; natural substrates
   ids: KEGG R00351; MetaCyc CITSYN-RXN; SABIO-RK 267; BRENDA BR44118
5. ATP + succinate + CoA = ADP + phosphate + succinyl-CoA
   enzyme: acetate-CoA ligase (ADP-forming) (EC 6.2.1.13); succinate-CoA ligase (GDP-forming) (EC 6.2.1.4) [Homo sapiens SUCLG1, SUCLG2; Mus musculus Suclg1, Suclg2]; succinate-CoA ligase (ADP-forming) (EC 6.2.1.5) [Homo sapiens SUCLG1, SUCLA2; Mus musculus Suclg1, Sucla2; Saccharomyces cerevisiae S288C LSC1, LSC2; Escherichia coli K-12 sucC, sucD; Arabidopsis thaliana At5g08300, At5g23250, At2g20420; Bacillus subtilis subsp. subtilis str. 168 sucC, sucD]
   note: natural substrates
   ids: KEGG R00405; MetaCyc SUCCCOASYN-RXN; SABIO-RK 260; BRENDA BR88
6. electron-transfer quinone + succinate = electron-transfer quinol + fumarate
   enzyme: succinate dehydrogenase (EC 1.3.5.1) [Homo sapiens SDHA, SDHB; Mus musculus Sdha, Sdhb; Saccharomyces cerevisiae S288C SDH1, SDH2, YJL045W; Escherichia coli K-12 frdA, frdB, sdhA, sdhB; Arabidopsis thaliana SDH1-1, SDH1-2, SDH2-1, SDH2-2, SDH2-3; Bacillus subtilis subsp. subtilis str. 168 sdhA, sdhB]
   note: natural substrates
   ids: MetaCyc RXN-14971
7. D-isocitrate + NADP+ = 2-oxoglutarate + CO2 + NADPH
   enzyme: isocitrate dehydrogenase (NADP+) (EC 1.1.1.42) [Homo sapiens IDH1, IDH2; Mus musculus Idh1, Idh2; Saccharomyces cerevisiae S288C IDP2, IDP3, IDP1; Escherichia coli K-12 icd; Arabidopsis thaliana CICDH, At5g14590, ICDH; Bacillus subtilis subsp. subtilis str. 168 icd]
   note: natural substrates
   ids: MetaCyc ISOCITDEH-RXN; SABIO-RK 14842,15247; BRENDA BS370920
8. citrate = cis-aconitate + H2O
   enzyme: 2-methylcitrate dehydratase (2-methyl-trans-aconitate forming) (EC 4.2.1.117); aconitate hydratase (EC 4.2.1.3) [Homo sapiens ACO1, ACO2; Mus musculus Aco1, Aco2; Saccharomyces cerevisiae S288C ACO1; Escherichia coli K-12 acnA, acnB, prpD; Arabidopsis thaliana ACO1, ACO2, ACO3; Bacillus subtilis subsp. subtilis str. 168 citB]; no enzyme assigned
   note: natural substrates
   ids: KEGG R01325; MetaCyc ACONITATEDEHYDR-RXN; SABIO-RK 268; BRENDA BR419
9. 2-oxoglutarate + CoA + NAD+ = succinyl-CoA + CO2 + NADH
   enzyme: 2-oxoglutarate dehydrogenase system (EC 1.2.1.105); oxoglutarate dehydrogenase (succinyl-transferring) (EC 1.2.4.2) [Homo sapiens OGDH, OGDHL; Mus musculus Ogdh; Saccharomyces cerevisiae S288C KGD1; Escherichia coli K-12 sucA; Bacillus subtilis subsp. subtilis str. 168 odhA]; 3-methyl-2-oxobutanoate dehydrogenase (2-methylpropanoyl-transferring) (EC 1.2.4.4) [Homo sapiens BCKDHA, BCKDHB; Mus musculus Bckdha, Bckdhb; Arabidopsis thaliana At1g21400, At5g09300, BCDH BETA1, DIN4; Bacillus subtilis subsp. subtilis str. 168 bfmBAA, bfmBAB]
   note: multienzyme system: ec 1.2.4.2, ec 2.3.1.61 and ec 1.8.1.4   multi-step reaction (see R01700+R02570+R07618); This reaction sums up the three reactions that are catalyzed by the |FRAME: PWY-5084 "2-oxoglutarate dehydrogenase complex"|.; natural substrates, multi-step reaction
   ids: KEGG R08549; MetaCyc 2OXOGLUTARATEDEH-RXN; SABIO-RK 8163; BRENDA BR53166
10. cis-aconitate + H2O = D-threo-isocitrate
   enzyme: no enzyme assigned
   note: natural substrates
   ids: MetaCyc ACONITATEHYDR-RXN
Gene names in square brackets are Swiss-Prot proteins with that EC number.

Pathway: TCA cycle I (prokaryotic) (MetaCyc pathway; reactions matched in BKMS-react)